15-hydroxy-(5Z,8Z,11Z,13E)-eicosatetraenoate + reduced [NADPH--hemoprotein reductase] + O2 = 15,20-dihydroxy-(5Z,8Z,11Z,13E)-eicosatetraenoate + oxidized [NADPH--hemoprotein reductase] + H2O + H(+)
Rhea reaction RHEA:78611

Left side:
- 15-hydroxy-(5Z,8Z,11Z,13E)-eicosatetraenoate [(5Z,8Z,11Z,13E)-15-HETE(1−)]: CHEBI:78832; formula C20H31O3, charge -1; SMILES CCCCCC(O)/C=C/C=C\C/C=C\C/C=C\CCCC(=O)[O-]
- reduced [NADPH--hemoprotein reductase]: GENERIC:11964; reactive part FMNH2 (CHEBI:57618)
- O2 [dioxygen]: CHEBI:15379; formula O2, charge 0; SMILES O=O
Right side:
- 15,20-dihydroxy-(5Z,8Z,11Z,13E)-eicosatetraenoate [15,20-DHETE(1−)]: CHEBI:229486; formula C20H31O4, charge -1; SMILES O=C([O-])CCC/C=C\C/C=C\C/C=C\C=C\C(O)CCCCCO
- oxidized [NADPH--hemoprotein reductase]: GENERIC:11965; reactive part FMN (CHEBI:58210)
- H2O [water]: CHEBI:15377; formula H2O, charge 0; SMILES O
- H(+) [hydron]: CHEBI:15378; formula H, charge 1; SMILES [H+]
Reaction SMILES (left to right): CCCCCC(O)/C=C/C=C\C/C=C\C/C=C\CCCC(=O)[O-].CC1=C(C)C=C2C(=C1)NC1=C(NC(=O)NC1=O)N2C[C@H](O)[C@H](O)[C@H](O)COP(=O)([O-])[O-].O=O>>O=C([O-])CCC/C=C\C/C=C\C/C=C\C=C\C(O)CCCCCO.CC1=C(C)C=C2C(=C1)/N=C1/C(=O)[N-]C(=O)N=C1N2C[C@H](O)[C@H](O)[C@H](O)COP(=O)([O-])[O-].[H]O[H].[H+]
Status: approved, chemically balanced.
Gene Ontology function: GO:0102033 long-chain fatty acid omega-hydroxylase activity
Specific form of: an omega-methyl-long-chain fatty acid + reduced [NADPH--hemoprotein reductase] + O2 = an omega-hydroxy-long-chain fatty acid + oxidized [NADPH--hemoprotein reductase] + H2O + H(+) (RHEA:56748)

Enzymes curated in Swiss-Prot (1 proteins, 1 organisms):
- Homo sapiens (Human): CYP4F11, Cytochrome P450 4F11 (Q9HBI6; curator inference; PMID:37373382)

Literature: PMID:37373382
